IL-23 and IL-12 and their receptors, with summary of associated effector cells, cytokines, and immune function
IL-23 past, present, and future: a roadmap to advancing IL-23 science and therapy. James G. Krueger, et al. Front Immunol. 2024;15(NA). PMC11056518, F3

Schematic representation of IL-23 and IL-12 and their receptors, with summary of associated effector cells, cytokines, and immune function. IL-23 comprises the p19 and p40 subunits that bind to the IL-23R and IL-12Rβ1 subunits of the IL-23 receptor, respectively. IL-12 also contains the p40 subunit, which pairs with the p35 subunit that binds to IL-12Rβ2 (39). Engagement of the IL-23 receptor results in formation of a cytokine-receptor ternary complex that includes IL-23, IL-23R, and IL-12Rβ1 (40). Formation of this ternary complex activates a range of JAKs, including JAK2 and TYK2, which associate with intracellular domains of the receptor subunits and initiate specific signaling cascades (40–42). IL-23 activates pathogenic functions of CD4+ Th17 cells and stimulates other effector cells, including γδ T cells, NKTs, “natural” Th17 cells, Tc17 cells, MAITs, and ILC3s, that collectively produce IL-17A, IL-17F, IL-22, GM-CSF, IL-6, and TNF-α (32, 41). In contrast, IL-12 promotes differentiation of Th1 cells and activates NK cells, ILC1s, and cytotoxic T cells leading to production of IFN-γ, TNF-α, granzymes, and perforin (41). In addition, IL-23 activation of transcription factors, including STAT3, RORγt, and Blimp-1, enhances IL23R expression and, in a positive-feedback loop, can amplify IL-23 signaling (39, 43). RORγt represents a particularly notable IL-23–induced transcription factor essential for differentiation of naive T cells into Th17 cells. Simultaneous priming with TGF-β, IL-6, and IL-1 activates RORγt and induces expression of the IL-23 receptor, thus amplifying IL-23 signaling, which is critical for maturation and stabilization of the proinflammatory Th17 phenotype (18, 34, 35). The IL-23/Th17 pathway is important for protection against extracellular bacterial and fungal infections, while it appears to be dispensable for protection against most intracellular infections. In contrast, the IL-12/Th1 pathway is required for host responses to intracellular pathogens (44). Blimp-1, B lymphocyte–induced maturation protein 1; GM-CSF, granulocyte macrophage colony-stimulating factor; IFN, interferon; IL, interleukin; IL-12Rβ1, IL-12 receptor, β1 subunit; IL-12Rβ2, IL-12 receptor, β2 subunit; IL-23R, IL-23 receptor subunit; ILC, innate lymphoid cell; JAK, Janus kinase; MAIT, mucosal-activated invariant T cell; NKT, natural killer T cell; P, phosphoryl group; RORγt, retinoic acid receptor–related orphan receptor-γt; STAT, signal transducer and activator of transcription; Tc17, IL-17+ CD8+ T; Th, T helper; TNF-α, tumor necrosis factor-α; TYK, tyrosine kinase

Candidate Homo sapiens genes, from OCR of the figure and alias matching: JAK2, STAT3, IL23R, TYK2, STAT4
